MNXR152583: Geranylgeranyl diphosphate:sn-glyceryl phosphate

Reaction: diphosphate + sn-3-O-(geranylgeranyl)glycerol 1-phosphate = sn-Glyceryl phosphate + (2E,6E,10E)-geranylgeranyl diphosphate
Not balanced or not checked.
Compounds:
- diphosphate (MNXM11; chebi:33019), HO7P2, charge -3, SMILES [H]OP(=O)([O-])OP(=O)([O-])[O-]
- sn-3-O-(geranylgeranyl)glycerol 1-phosphate (MNXM731428; chebi:57677), C23H39O6P, charge -2, SMILES CC(C)=CCC/C(C)=C/CC/C(C)=C/CC/C(C)=C/COC[C@H](O)COP(=O)([O-])[O-]
- sn-Glyceryl phosphate (MNXM727064; seedM:cpd02037)
- (2E,6E,10E)-geranylgeranyl diphosphate (MNXM728266; chebi:58756), C20H33O7P2, charge -3, SMILES CC(C)=CCC/C(C)=C/CC/C(C)=C/CC/C(C)=C/COP(=O)([O-])OP(=O)([O-])[O-]
EC numbers: 2.5.1.41 (phosphoglycerol geranylgeranyltransferase)

The same reaction in each source database:
- ModelSEED rxn02903 (Geranylgeranyl diphosphate:sn-glyceryl phosphate; geranylgeranyltransferase): Geranylgeranyl diphosphate + sn-Glyceryl phosphate = PPi + 2 H+ + sn-3-O-(Geranylgeranyl)glycerol 1-phosphate
